Reaction: N(7)-methyl-GMP + H2O = H(+) + N(2)-methylguanosine + phosphate
Mass and charge balanced.

The same reaction in each source database:
- SABIO-RK: H2O + 7-Methylguanosine 5'-phosphate = Phosphate + 7-Methylguanosine

Names: 7-methylguanosine nucleotidase
EC numbers: 3.1.3.91 (7-methylguanosine nucleotidase)
Source identifiers: SABIO-RK 13453
MetaNetX MNXR144393
